Organism: Homo sapiens

Regulation collected from pathway and interaction resources:
ATPAF2 (ATP synthase mitochondrial F1 complex assembly factor 2) acts on [this gene product] [ACSN, HINT, HPRD, HuRI, InnateDB, IntAct; PMID 11410595, 14701807, 14757859, 18953340, 33961781, 25416956, 29892012, 31515488, 32296183]
ATPAF1 (ATP synthase mitochondrial F1 complex assembly factor 1) acts on [this gene product] [ACSN, BioGRID, HINT, HPRD, IntAct, SPIKE; PMID 11410595, 14701807, 14757859, 18953340, 33961781, 12206899, 17145710]
TOR2A (Prosalusin) acts on [this gene product] [connectomeDB2020; PMID 30552345]
TOR2A (Torsin-2A) acts on [this gene product] [connectomeDB2020; PMID 30552345]
FOXP3 (Forkhead box protein P3) regulates transcription of [this gene product] [HTRIdb; PMID 20554955]
Transcription factors without a cited paper, each regulates transcription of [this gene product]: ETS1 [PAZAR, RegNetwork, TRED, DoRothEA confidence A]
Binding partners, no direction known: APOA1 [HPRD, SPIKE; PMID 2687158, 16189514]; ATP5F1A [HINT, InnateDB, IntAct; PMID 27499296, 33961781, 37244256, 25416956, 30021884]; ATP5F1C [HINT, HPRD, IntAct; PMID 33961781, 37244256, 8065448]; ATP5IF1 [HINT, IntAct; PMID 33961781, 37244256, 30021884]; PSME3 [HPRD, SPIKE; PMID 16169070, 16713569]; TRIM63 [HINT, Lit-BM-17, SPIKE; PMID 18157088, 23695782]; YWHAG [DOMINO, HPRD, SPIKE; PMID 15324660]

Intercellular roles and location: cell surface, extracellular, intracellular, plasma membrane, receptor

Target: ATP5F1B
Identifier: P06576
Protein name: ATP synthase F(1) complex subunit beta, mitochondrial